C1a-C2a:*-*:C1c-C2c; C1c-C2c:*-*:C1a+C1y+C4a-C2a+C1y+C4a
KEGG reaction class RC03045 (atom-type changes at the reaction centre, the different atoms and the matched atoms)

Substrate-product pairs:
  Artemisinic aldehyde / (11R)-Dihydroartemisinic aldehyde

Reactions:
  (11R)-Dihydroartemisinic aldehyde + NADP+ <=> Artemisinic aldehyde + NADPH + H+ (R10075)
